Organism: Homo sapiens

Ligands in cell-cell communication lists:
Glutathione: listed by MEBOCOST; metabolite transporter; PMID 39442522
Ibuprofen: listed by MetaLinksDB; metabolite inhibition; score 749
Indomethacin: listed by MetaLinksDB; metabolite inhibition; score 774
Ketoprofen: listed by MetaLinksDB; metabolite inhibition; score 832
Probenecid: listed by MetaLinksDB; metabolite inhibition; score 965

Receptor: SLC22A6
Protein name: Solute carrier family 22 member 6